AGI-6780
organism not stated, Comparative Toxicogenomics Database, MeSH C581155

Interactions in context:
- AGI-6780 binds to and results in decreased activity of IDH2 protein (PMID 25391653)
